tetrahydrocannabivarin 9
Danio rerio, Comparative Toxicogenomics Database, MeSH C003403

Interactions in context:
- [tetrahydrocannabivarin 9 co-treated with Calcium] results in decreased activity of TRPV6 protein (PMID 30170189)
- tetrahydrocannabivarin 9 inhibits the reaction [TRPV6 protein results in increased uptake of Calcium] (PMID 30170189)
- [tetrahydrocannabivarin 9 metabolite co-treated with Calcium] results in increased activity of TRPV6 protein (PMID 30170189)
- tetrahydrocannabivarin 9 metabolite promotes the reaction [TRPV6 protein results in increased uptake of Calcium] (PMID 30170189)

Effects on cell and tissue processes:
- tetrahydrocannabivarin 9 metabolite results in increased ossification, in Embryo, Nonmammalian, Spine (PMID 30170189)
- tetrahydrocannabivarin 9 results in decreased ossification, in Embryo, Nonmammalian, Spine (PMID 30170189)
